Epinephrine
Mus musculus, Comparative Toxicogenomics Database, MeSH D004837

Epinephrine results in decreased expression of protein:
- Bmp2, Cebpb, Foxo1, Meis1, Prl8a2, Ptgs2, Wnt4 (PMID 31520687)
- Trp53 (PMID 36423730)

Epinephrine results in increased expression of protein:
- Bcl2, Hif1a, Hk2, Pcna, Pkm (PMID 36423730)

Epinephrine results in increased expression of mRNA:
- Aqp7, Lipe (PMID 10777495)
- Serpine1 (PMID 15850565)

Epinephrine results in decreased expression of mRNA:
- Bmp2, Ptgs2, Wnt4 (PMID 31520687)

Epinephrine affects the localization of protein:
- Aqp7 (PMID 10777495)

Epinephrine results in increased secretion of protein alternative form:
- Gcg (PMID 40569082)

Epinephrine results in decreased cleavage of protein:
- Parp1 (PMID 36423730)

Epinephrine results in decreased expression of:
- Thy1 (PMID 7558147)

Interactions in context:
- Epinephrine promotes the reaction [GNB2 protein binds to ADRA2A protein] (PMID 30737458)
- Epinephrine promotes the reaction [GNB4 protein binds to ADRA2A protein] (PMID 30737458)
- Epinephrine promotes the reaction [GNG12 protein binds to ADRA2A protein] (PMID 30737458)
- Epinephrine promotes the reaction [GNG2 protein binds to ADRA2A protein] (PMID 30737458)
- Epinephrine promotes the reaction [GNG3 protein binds to ADRA2A protein] (PMID 30737458)
- Epinephrine promotes the reaction [GNG4 protein binds to ADRA2A protein] (PMID 30737458)
- [CGP 20712A binds to and results in decreased activity of ADRB1 protein] which results in decreased activity of Epinephrine (PMID 12010770)
- INS1 inhibits the reaction [Epinephrine results in increased expression of AQP7 mRNA] (PMID 10777495)
- Epinephrine inhibits the reaction [Lipopolysaccharides results in increased expression of CCL3 mRNA] (PMID 9863660)
- Epinephrine inhibits the reaction [Lipopolysaccharides results in increased secretion of CCL3 protein] (PMID 9863660)
- Epinephrine inhibits the reaction [Thioglycolates results in increased secretion of CCL3 protein] (PMID 9863660)
- CSK protein promotes the reaction [Epinephrine results in increased abundance of Cyclic AMP] (PMID 1699227)
- Isoproterenol inhibits the reaction [CSK protein promotes the reaction [Epinephrine results in increased abundance of Cyclic AMP]] (PMID 1699227)
- DBH gene polymorphism affects the abundance of Epinephrine (PMID 16163519)
- decamethrin inhibits the reaction [Epinephrine results in increased secretion of GCG protein alternative form] (PMID 40569082)
- Atenolol inhibits the reaction [Epinephrine inhibits the reaction [Lipopolysaccharides results in increased expression of NOS2 protein]] (PMID 19439816)
- Atenolol inhibits the reaction [Epinephrine inhibits the reaction [[Lipopolysaccharides results in increased expression of NOS2 protein] which results in increased abundance of Nitrites]] (PMID 19439816)
- Epinephrine inhibits the reaction [Lipopolysaccharides results in increased expression of NOS2 protein] (PMID 19439816)
- Epinephrine inhibits the reaction [[Lipopolysaccharides results in increased expression of NOS2 protein] which results in increased abundance of Nitrites] (PMID 19439816)
- Prazosin inhibits the reaction [Epinephrine inhibits the reaction [Lipopolysaccharides results in increased expression of NOS2 protein]] (PMID 19439816)
- Prazosin inhibits the reaction [Epinephrine inhibits the reaction [[Lipopolysaccharides results in increased expression of NOS2 protein] which results in increased abundance of Nitrites]] (PMID 19439816)
- Epinephrine inhibits the reaction [P2RY12 gene mutant form results in decreased susceptibility to Adenosine Diphosphate] (PMID 11413167)
- PRKCE protein affects the susceptibility to Epinephrine (PMID 11454025)
- TH protein results in increased chemical synthesis of Epinephrine (PMID 9822156)
- Propranolol inhibits the reaction [Epinephrine results in decreased expression of THY1] (PMID 7558147)

Effects on cell and tissue processes:
- Epinephrine results in decreased alkaline phosphatase activity, in Endometrium (PMID 31520687)
- Epinephrine results in decreased apoptotic process, in T-Lymphocytes, Cell Line, Tumor (PMID 36423730)
- Epinephrine inhibits the reaction [Cerulenin results in decreased carnitine O-palmitoyltransferase activity], in Hepatocytes, Cells, Cultured (PMID 15044358)
- Epinephrine results in increased carnitine O-palmitoyltransferase activity, in Hepatocytes, Cells, Cultured (PMID 15044358)
- Epinephrine results in decreased cell population proliferation, in T-Lymphocytes, Cell Line, Tumor (PMID 7558147)
- Epinephrine results in decreased decidualization, in Uterus (PMID 31520687)
- [Epinephrine affects embryo implantation] which results in decreased embryo development, in Embryo, Mammalian (PMID 31520687)
- Epinephrine affects embryo implantation, in Embryo, Mammalian (PMID 31520687)
- [[Air Pollutants results in increased abundance of Particulate Matter] which affects epinephrine metabolic process] which results in increased abundance of Epinephrine, in Urine (PMID 33241196)
- [bisphenol A affects epinephrine metabolic process] which results in increased abundance of Epinephrine, in Plasma (PMID 33912069)
- Epinephrine promotes the reaction [INS protein results in increased establishment of protein localization to plasma membrane], in 3T3-L1 Cells (PMID 30591588)
- Epinephrine promotes the reaction [[INS protein results in increased establishment of protein localization to plasma membrane] which affects the localization of SLC2A4 protein], in 3T3-L1 Cells (PMID 30591588)
- decamethrin inhibits the reaction [[Epinephrine results in increased glucagon secretion] which results in increased secretion of GCG protein alternative form], in Enteroendocrine Cells, Cell Line (PMID 40569082)
- [Epinephrine results in increased glucagon secretion] which results in increased secretion of GCG protein alternative form, in Enteroendocrine Cells, Cell Line (PMID 40569082)
- Epinephrine results in increased glycogen catabolic process, in Diaphragm (PMID 978457)
- Epinephrine results in increased glycolytic process, in T-Lymphocytes, Cell Line, Tumor (PMID 36423730)
- Epinephrine results in increased lipid biosynthetic process, in Exocrine Glands, Cells, Cultured (PMID 6162901)
- Epinephrine results in increased lipid catabolic process, in Adipocytes (PMID 1370149)
- Epinephrine results in increased lipid catabolic process, in Adipocytes, Brown, Cell Line (PMID 2877896)
- Epinephrine results in increased lipid catabolic process, in Adipocytes, White, Cell Line (PMID 2877896)
- Epinephrine inhibits the reaction [Amino Acids, Peptides, and Proteins results in increased lymphocyte activation], in Spleen (PMID 7558147)
- Epinephrine inhibits the reaction [Amino Acids, Peptides, and Proteins results in increased lymphocyte activation], in Thymus Gland (PMID 7558147)
- Epinephrine results in increased metabolic process, in T-Lymphocytes, Cell Line, Tumor (PMID 36423730)
- [Epinephrine affects reactive oxygen species metabolic process] which results in increased abundance of Reactive Oxygen Species, in T-Lymphocytes, Cell Line, Tumor (PMID 36423730)
- Epinephrine affects regulation of cell cycle, in T-Lymphocytes, Cell Line, Tumor (PMID 36423730)
